MNXR159243: 2-lysophosphatidylcholine O-acyl transferase (20:5(5Z,8Z,11Z,14Z,17Z)/20:4(5Z,8Z,11Z,14Z))

Reaction: 1-20:5(5Z,8Z,11Z,14Z,17Z)-2-lysophosphatidylcholine (MNXM1091654) + (5Z,8Z,11Z,14Z)-eicosatetraenoyl-CoA (MNXM1104493) = Phosphatidylcholine(20:5(5Z,8Z,11Z,14Z,17Z)/20:4(5Z,8Z,11Z,14Z)) (MNXM1093805) + CoA (MNXM727276)
Not balanced or not checked.
Compounds:
- 1-20:5(5Z,8Z,11Z,14Z,17Z)-2-lysophosphatidylcholine (MNXM1091654; biggM:1agpc205)
- (5Z,8Z,11Z,14Z)-eicosatetraenoyl-CoA (MNXM1104493; chebi:57368), C41H62N7O17P3S, charge -4, SMILES CCCCC/C=C\C/C=C\C/C=C\C/C=C\CCCC(=O)SCCNC(=O)CCNC(=O)[C@H](O)C(C)(C)COP(=O)([O-])OP(=O)([O-])OC[C@H]1O[C@@H](N2C=NC3=C2N=CN=C3N)[C@H](O)[C@@H]1OP(=O)([O-])[O-]
- Phosphatidylcholine(20:5(5Z,8Z,11Z,14Z,17Z)/20:4(5Z,8Z,11Z,14Z)) (MNXM1093805; biggM:pc205n3204n6)
- CoA (MNXM727276; chebi:57287), C21H32N7O16P3S, charge -4, SMILES CC(C)(COP(=O)([O-])OP(=O)([O-])OC[C@H]1O[C@@H](N2C=NC3=C2N=CN=C3N)[C@H](O)[C@@H]1OP(=O)([O-])[O-])[C@@H](O)C(=O)NCCC(=O)NCCS

The same reaction in each source database:
- BiGG LPCAT_EPA_ARA_sn2_c (2-lysophosphatidylcholine O-acyl transferase (20:5(5Z,8Z,11Z,14Z,17Z)/20:4(5Z,8Z,11Z,14Z))): Coenzyme A + Phosphatidylcholine(20:5(5Z,8Z,11Z,14Z,17Z)/20:4(5Z,8Z,11Z,14Z)) = C20:4-CoA + 1-20:5(5Z,8Z,11Z,14Z,17Z)-2-lysophosphatidylcholine
